# hsa-miR-6864-3p

Organism: Homo sapiens
Source: miRTarBase
Content: experimentally tested microRNA to target interactions; genes are those of the organism named

Weak evidence from HITS-CLIP, PMID 19536157 (14):
FGG, KCNRG, MOB3A, OLR1, PHF7, POLQ, PRKX, SIGLEC8, SLFN5, SSX2IP, TRIM66, TTC39C, ZNF549, ZNF850

Weak evidence from HITS-CLIP, PMID 21572407 (1):
MED29

Weak evidence from HITS-CLIP, PMID 23313552 (38):
- AEN (apoptosis enhancing nuclease)
- AGXT2 (alanine--glyoxylate aminotransferase 2)
- ALDH1B1 (aldehyde dehydrogenase 1 family member B1)
- APOC3 (apolipoprotein C3)
- ARSB (arylsulfatase B)
- ATXN3 (ataxin 3)
- CAMK2N1 (calcium/calmodulin dependent protein kinase II inhibitor 1)
- CDC73 (cell division cycle 73)
- CFAP97D1 (CFAP97 domain containing 1)
- CLCC1 (chloride channel CLIC like 1)
- CRNKL1 (crooked neck pre-mRNA splicing factor 1)
- CTSS (cathepsin S)
- DCUN1D5 (defective in cullin neddylation 1 domain containing 5)
- DDX19B (DEAD-box helicase 19B)
- FBXL3 (F-box and leucine rich repeat protein 3)
- HERPUD2 (HERPUD family member 2)
- MOB1B (MOB kinase activator 1B)
- MRO (maestro)
- MXRA7 (matrix remodeling associated 7)
- MYLK3 (myosin light chain kinase 3)
- NUP205 (nucleoporin 205)
- ORC6 (origin recognition complex subunit 6)
- OTUD3 (OTU deubiquitinase 3)
- PAPOLG (poly(A) polymerase gamma)
- PCDHB11 (protocadherin beta 11)
- PDXK (pyridoxal kinase)
- PHTF2 (putative homeodomain transcription factor 2)
- PLA2G2C (phospholipase A2 group IIC)
- QPCTL (glutaminyl-peptide cyclotransferase like)
- RNF115 (ring finger protein 115)
- TRAPPC2 (trafficking protein particle complex subunit 2)
- TRIM45 (tripartite motif containing 45)
- TUFT1 (tuftelin 1)
- UBE2B (ubiquitin conjugating enzyme E2 B)
- UBE2D3 (ubiquitin conjugating enzyme E2 D3)
- ZNF264 (zinc finger protein 264)
- ZNF443 (zinc finger protein 443)
- ZNF652 (zinc finger protein 652)

Weak evidence from HITS-CLIP, PMID 23706177 (3):
- CA6 (carbonic anhydrase 6)
- OGFRL1 (opioid growth factor receptor like 1)
- TRMT9B (tRNA methyltransferase 9B (putative))

Weak evidence from HITS-CLIP, PMID 23824327 (77):
ACTR1A AGO3 AK1 BIVM CALCOCO2 CBS CCDC142 CCDC77 CD226 CD82 COX18 CPE DDX53 DEFB105A DEFB105B EMCN FASTKD4 FBXL2 FUT6 GDE1 GMCL1 ICOSLG IMPA2 ISCA2 KBTBD6
KIN KLF2 KLLN KNSTRN LEAP2 LPP MAP2K2 MAPK14 MBD1 MCCC2 MTMR10 MTO1 NFKBID NIFK NKAPL NT5DC3 NUP42 PAN2 PCYOX1 PDE4C PGPEP1 PIWIL1 PLAAT3 PLEKHM3 POFUT2
PXMP4 RAB27A RAD51 RANGAP1 RBBP4 RPS6KA3 RSKR RTTN SERPING1 SH2D4A SLC10A6 SLC16A1 SLC35E1 SLC35E2A SNAP29 SPTLC2 SRFBP1 STRN3 TRIM33 TRPM7 UBE2G2 YARS2 YIPF4 ZNF285 ZNF419
ZNF486 ZNF845

Weak evidence from HITS-CLIP, PMID 24906430 (3):
ABCF3, ANGPT4, SPRYD4

Weak evidence from HITS-CLIP, PMID 27418678 (66):
NUP62 SLC4A1 ACP3 MCM4 SMAGP SYAP1 TRMT2B ARHGAP26 CTSB TAOK1 PTPN14 EHD3 AP1S1 TTL APP OSTM1 SACK1D POLR2D DENND4C MRPS23 AS3MT TKFC LINC01551 BTBD19 ASB8
VSNL1 VSTM4 MOG CCP110 SMIM7 FRMD4B LETMD1 OS9 TTLL12 CRPPA POTED WDR82 TIMM50 SCIN COA7 TRIM38 ZNF554 SNAP47 PTPN2 KCNK6 CCR4 SRCAP SEMA3E C2orf15 LYRM4
FAXC PRRT3 FADS1 C6orf132 LSM10 C5orf24 OR7D2 PIGX ZNF417 SF3A1 CNTLN LONP2 LAX1 EXOC3-AS1 KDSR ABL2

Weak evidence from HITS-CLIP, PMID 28735896 (1):
UQCRFS1

Weak evidence from PAR-CLIP, PMID 20371350 (6):
NBPF12, ERBIN, CHCHD4, RABGEF1, DCAF10, CKAP2L

Weak evidence from PAR-CLIP, PMID 21572407 (14):
- CC2D2A (coiled-coil and C2 domain containing 2A)
- ZNF331 (zinc finger protein 331)
- COLEC10 (collectin subfamily member 10)
- AHCYL2 (adenosylhomocysteinase like 2)
- F2RL2 (coagulation factor II thrombin receptor like 2)
- EIF3H (eukaryotic translation initiation factor 3 subunit H)
- GAPVD1 (GTPase activating protein and VPS9 domains 1)
- GFPT1 (glutamine--fructose-6-phosphate transaminase 1)
- CXCL10 (C-X-C motif chemokine ligand 10)
- SACK1F (scaffolding CK1 anchoring protein F)
- CSTF2T (cleavage stimulation factor subunit 2 tau variant)
- NUFIP2 (nuclear FMR1 interacting protein 2)
- FLVCR1 (FLVCR choline and heme transporter 1)
- AKR7A2 (aldo-keto reductase family 7 member A2)

Weak evidence from PAR-CLIP, PMID 22012620 (2):
CCSER2, CSTF1

Weak evidence from PAR-CLIP, PMID 22100165 (19):
- ALG13 (ALG13 UDP-N-acetylglucosaminyltransferase subunit)
- FKBP1A (FKBP prolyl isomerase 1A)
- FZD5 (frizzled class receptor 5)
- H2BC8 (H2B clustered histone 8)
- IFFO1 (intermediate filament family orphan 1)
- KLHL11 (kelch like family member 11)
- METRN (meteorin, glial cell differentiation regulator)
- PDE6D (phosphodiesterase 6D)
- PLEKHG4B (pleckstrin homology and RhoGEF domain containing G4B)
- POLI (DNA polymerase iota)
- RAB3GAP1 (RAB3 GTPase activating protein catalytic subunit 1)
- RPL12 (ribosomal protein L12)
- SAMD9L (sterile alpha motif domain containing 9 like)
- SANBR (SANT and BTB domain regulator of CSR)
- SEPHS1 (selenophosphate synthetase 1)
- SLC60A2 (solute carrier family 60 member 2)
- SLC7A6OS (solute carrier family 7 member 6 opposite strand)
- TMPRSS15 (transmembrane serine protease 15)
- ZNF562 (zinc finger protein 562)

Weak evidence from PAR-CLIP, PMID 22291592 (2):
- TMEM245 (transmembrane protein 245)
- NBEAL1 (neurobeachin like 1)

Weak evidence from PAR-CLIP, PMID 23446348 (12):
ARID2, BLOC1S3, CNTN4, FBXO27, LYPD6, PABPN1, PRKAR2A, STMP1, TMED7, UGDH, ZNF431, ZNF573

Weak evidence from PAR-CLIP, PMID 23592263 (21):
POLR3E, TCEA3, OSBPL2, HEATR3, TBC1D19, GABRB1, FRMD8, CCND2, ZFX, SLFN12L, GSPT1, HLA-C, DCTN4, DCAF7, LZIC, TMEM170B, MSMO1, H2AC12, JOSD1, SFXN4, HLA-A

Weak evidence from PAR-CLIP, PMID 24398324 (1):
- PLCG1 (phospholipase C gamma 1)

Weak evidence from PAR-CLIP, PMID 26701625 (7):
- CD302 (CD302 molecule)
- EGR3 (early growth response 3)
- LINC01556 (long independently transcribed non-coding RNA 1556)
- LY75 (lymphocyte antigen 75)
- LY75-CD302 (LY75-CD302 readthrough)
- MRPL4 (mitochondrial ribosomal protein L4)
- RPL41 (ribosomal protein L41)

Weak evidence from PAR-CLIP, PMID 27292025 (37):
SPC24, PDE7A, RRP15, VHL, SMTNL2, TSPEAR-AS2, USP6NL, ZNF487, ZNF490, NFIB, ZMAT2, CDKN1A, COL9A2, FBXO47, CARD8, KCNN3, SOCS5, CSE1L, ZDHHC15, RASSF9, HTR5A-AS1, TMEM154, ZNF157, CNBP, IRAK2,
ST8SIA3, KLF10, IBA57, MRPL51, TMT1A, PGAP1, PRXL2C, ZNF716, MBD3, RPL18A, FOXL2NB, GNL3L
